Cyclovirobuxine D pretreatment ameliorates septic heart injury through mitigation of ferroptosis
Cyclovirobuxine D pretreatment ameliorates septic heart injury through mitigation of ferroptosis. Jianxin Wang, et al. Exp Ther Med. 2023 Aug;26(2):407. PMC10375449, F8

Proposed signaling pathways involved in the protective effect of CVB-D in septic cardiomyopathy. Cellular injury, ferroptosis and oxidative stress induced by LPS are attenuated by CVB-D. CVB-D downregulated cellular iron accumulation by alleviating cellular inflammatory responses. Furthermore, CVB-D also upregulated the Nrf2/SLC7A11/GPX4 pathway. CVB-D may reduce the influx of calcium ions by inhibiting LTCCs, thus reducing myocardial injury. CVB-D, cyclovirobuxine D; LPS, lipopolysaccharide; LTCCs, L-type calcium channels; SLC7A11, solute carrier family 7 member 11; Nrf2, nuclear factor erythroid 2-related factor 2; GPX4, glutathione peroxidase 4; ROS, reactive oxygen species; p, phosphorylated; IL, interleukin; R, receptor; SLC3A2, solute carrier family 3 member 2; STAT3, signal transducer and activator of transcription 3; FPN1, ferroportin 1; TfR1, transferrin receptor 1; DMT1, divalent metal transporter 1; GSH, glutathione; GSSH, glutathione disulfide, SOD, superoxide dismutase.

Text mining of the figure suggests these Homo sapiens genes: STAT3, SLC3A2, GPX4, SLC7A11
